ethene biosynthesis I (plants)

Organism: Arabidopsis thaliana
Source: AraCyc PMN 17

Identifier: ETHYL-PWY
Pathway class: Ethylene Biosynthesis
Linked pathways: L-methionine -> L-methionine biosynthesis II
References: PMID 12968022, 10996253

Summary:
Supporting evidence for this pathway in Arabidopsis thaliana col: This pathway is on the list of Ubiquitous Plant Pathways (UPP) that was generated for the COMET project, which includes pathways that are thought to be present in all or most land plants. All UPP pathways are automatically imported into databases regardless of Pathologic predictions. Summary from MetaCyc: General Background Ethene (also known as ethylene) is known in plants, fungi and bacteria. In plants, ethene is an important hormone that regulates plant growth and development. It is well-known as a fruit-ripening hormone and is biologically active in trace amounts. Ethene also plays a general role as a growth inhibitor in promoting leaf and flower senescence and abscission. All plants produce ethene from L-methionine (as described here). In addition, two alternative ethene biosynthetic pathways have been reported from microorganisms. Most microorganisms produce only trace amounts of ethene via the 4-(methylsulfanyl)-2-oxobutanoate (KMBA) pathway (see ethene biosynthesis III (microbes)). In that route ethene is produced non-enzymatically by hydroxyl radicals that are produced from molecular oxygen by an NADH:Fe(III)EDTA oxidoreductase [PMID 3541827, 2792734]. In the second microbial pathway, which is found mostly in members of the Pseudomonas syringae group, ethene is formed enzymatically from 2-oxoglutarate (see ethene biosynthesis II (microbes)). Being the simplest unsaturated organic molecule, ethene is the building block for synthetic polymers including plastics such as polyethylene. Large amounts of ethylene are currently produced in a chemical process from fossil fuels. It is the organic compound that has the highest annual global production. About This Pathway In plants, methionine is the only known precursor of ethene biosynthesis. Ethene is synthesized from L-methionine through intermediates S-adenosyl-L-methionine (SAM) and 1-aminocyclopropane-1-carboxylate (ACC). Ethene synthesis can be induced by environmental stress and other plant growth hormones such as auxin. Its production and action can be inhibited by specific ethene production inhibitors such as silver and high concentration of CO2. The cloning and analysis of 1-aminocyclopropane-1-carboxylate synthase (ACC synthase, EC 4.4.1.14) genes from a number of plants show that they form a multigene family that are differentially regulated. The transcripts accumulate as a response to a variety of triggers such as ethene, hormones, wounding, ripening, senescence and pollination [PMID 10996253].

Reactions in order:
1. ATP + L-methionine + H2O => S-adenosyl-L-methionine + phosphate + pyrophosphate (EC 2.5.1.6; S-ADENMETSYN-RXN)
   enzyme: methionine adenosyltransferase, encoded by AT3G17390, AT2G36880, AT4G01850
2. S-adenosyl-L-methionine => H+ + S-methyl-5'-thioadenosine + 1-aminocyclopropane-1-carboxylate (EC 4.4.1.14; 4.4.1.14-RXN)
   enzyme: 1-aminocyclopropane-1-carboxylate synthase, encoded by ACS9 (AT3G49700), ACS5 (AT5G65800), ACS6 (AT4G11280), ACS11 (AT4G08040), ACS8 (AT4G37770), ACS7 (AT4G26200); evidence: PMID 12968022. Note: When recombinantly expressed in E. coli, this enzyme was shown to have ACS activity [PMID 12968022].
   enzyme: 1-aminocyclopropane-1-carboxylate synthase, encoded by AT3G61510, ACS4 (AT2G22810.1)
   enzyme: Probable aminotransferase ACS12, encoded by ACS12 (AT5G51690); evidence: PMID 12968022. Note: When recombinantly expressed in E. coli, this enzyme was shown not to have ACS activity [PMID 12968022].
   enzyme: Probable aminotransferase ACS10, encoded by ACS10 (AT1G62960); evidence: PMID 12968022
3. L-ascorbate + 1-aminocyclopropane-1-carboxylate + dioxygen => H2O + ethene + dehydroascorbate + hydrogen cyanide + CO2 (EC 1.14.17.4; ETHYL-RXN)
   enzyme: 1-aminocyclopropane-1-carboxylate oxidase, encoded by ACO4 (AT1G05010); evidence: PMID 8262380
   enzyme: 1-aminocyclopropane-1-carboxylate oxidase, encoded by AT1G77330
   enzyme: 1-aminocyclopropane-1-carboxylate oxidase, encoded by ACO2 (AT1G62380); evidence: PMID 10409511
   enzyme: aminocyclopropanecarboxylate oxidase, encoded by AT4G16770
   enzyme: 1-aminocyclopropane-1-carboxylate oxidase, encoded by ACO1 (AT2G19590); evidence: PMID 8628251
   enzyme: 1-aminocyclopropane-1-carboxylate oxidase, encoded by ACO (AT1G12010); evidence: PMID 19513806. Note: This ACO enzyme is one of several Arabidopsis isozymes predicted to catalyzes the last step in ethylene biosynthesis. An aco mutant has ~only 85% of the ethylene present in wild type plants suggesting that this enzyme is active in Arabidopsis seedlings [PMID 19513806].
   enzyme: Aconitate hydratase 1, encoded by ACO1 (AT4G35830); evidence: PMID 17013749. Note: ACO1 is an aconitase that can catalyze the conversion of citrate to D-threo-isocitrate through a cis-aconitate intermediate, based on the phenotype of reduced aconitase activity in an aco1 mutant [PMID 17013749]. ACO1 may participate in the TCA cycle and other primary metabolic pathways and it is believed to accumulate in the mitochondria and the cytosol [PMID 17013749]. Interestingly, ACO1 can specifically bind to the 5' UTR of CSD2, which encodes a superoxide dismutase, in vitro and can affect the levels of CSD2 transcript accumulation in vivo. Either through this mechanism or other undiscovered mechanisms, ACO1 appears to play a role in the response to oxidative stress in Arabidopsis thaliana [PMID 17013749].

Genes (28): MTO3, MAT3, SAM-2, ACS9, ACS1, ACS4, ACS5, ACS6, ACS11, ACS12, ACS8, ACS7, ACS10, EFE, AT1G77330, ACO2, AT4G16770, ACO1, AT1G12010, SAM1, ACS2, AT3G46490, AT3G50210, AT4G16765, AT3G49630, AT1G35190, DIN11, AT3G46500
